Relations of Homo sapiens NDUFV2-AS1 in Comparative Toxicogenomics Database, through Pathway Commons

NDUFV2-AS1 is affected by benzo[a]pyrene [PMID 32234424].